Neuronal Damage and Neuroinflammation, a Bridge Between Bacterial Meningitis and Neurodegenerative Diseases
Neuronal Damage and Neuroinflammation, a Bridge Between Bacterial Meningitis and Neurodegenerative Diseases. Kristine Farmen, et al. Front Cell Neurosci. 2021;15:680858. PMC8209290, F1

Proposed mechanisms for neuronal damage during bacterial meningitis. When the pathogens S. pneumoniae, N. meningitidis, and H. influenzae invade the brain, both the action of their virulence factors and the elicited neuroinflammatory response cause neuronal damage and death. (A) Pores in the neuron plasma membrane formed by pneumolysin (Ply), released by S. pneumoniae, result in the influx of extracellular Ca2+. At the same time, the interaction between β-actin, exposed outside the plasma membrane, with Ply and RrgA causes the disruption of the actin cytoskeleton. This, coupled with the release of H2O2, oxidative outburst, and subsequent mitochondrial and DNA damage, results in neuronal death. (B) Several pathogen-associated molecular patterns (PAMPs) are recognized by microglia through receptors such as TLRs and NLRs, which results in the activation of nuclear factor (NF)-κB and the mitogen-activated protein kinase (MAPK) pathway and the release of pro-inflammatory cytokines and other mediators, and the recruitment of inflammatory cells. The establishment of a neuroinflammatory state inside the brain leads to neuronal death through different mechanisms such as tumor necrosis factor (TNF)-α overproduction or oxidative outburst. Ultimately, neuronal death results in neurological sequelae and potential long-term dementia; something that may be prevented if current antibiotic treatments are coupled with new therapeutic approaches based on immunomodulation and/or blockage of direct interaction between bacteria and cells.
